MNXR204333: reaction in the MetaNetX namespace

Reaction: (S)-lactate (MNXM1371363) [side 1] + prostaglandin-e3 (MNXM1560469) [side 2] = (S)-lactate (MNXM1371363) [side 2] + prostaglandin-e3 (MNXM1560469) [side 1]
Mass and charge balanced. Transport between compartments.
Compounds:
- (S)-lactate (MNXM1371363; chebi:16651), C3H5O3, charge -1, SMILES C[C@H](O)C(=O)[O-]
- prostaglandin-e3 (MNXM1560469; vmhM:HC02213), C20H29O5, charge -1, SMILES CC/C=C\C[C@H](O)C=C[C@H]1[C@H](O)CC(=O)[C@@H]1C/C=C/CCCC(=O)[O-]

The same reaction in each source database:
- VMH C06439t: L-lactate [extracellular] + prostaglandin-e3 [cytosol] => L-lactate [cytosol] + prostaglandin-e3 [extracellular]
